Pathway figure: Distinct mechanisms of adipose mesenchymal stem cell-derived extracellular vesicles (ADMSC-EVs) and bone marrow mesenchymal stem cell-derived extracellular vesicles (BMMSC-EVs) in promoting wound healing
Paper: Mesenchymal stem cell-derived extracellular vesicles in the treatment of type 2 diabetes and its complications: current progress and future directions. Sha Zhang, et al. Stem Cell Res Ther. 2026;17(NA). PMC13154470, F4
Text mining of the figure suggests these Homo sapiens genes: SOD2, SIRT3, PIK3CA, PIK3CB, PIK3CD, PIK3CG, PIK3R3, PIK3R4, PIK3R5, PIK3R6, PIK3R1, PIK3R2, AKT1, AKT2, AKT3

Caption: Distinct mechanisms of adipose mesenchymal stem cell-derived extracellular vesicles (ADMSC-EVs) and bone marrow mesenchymal stem cell-derived extracellular vesicles (BMMSC-EVs) in promoting wound healing. ADMSC-EVs accelerate wound healing by inhibiting oxidative stress and reducing inflammatory cytokines via the Sirtuin 3 (SIRT3)/Superoxide dismutase 2 (SOD2) pathway. On the other hand, BMMSC-EVs enhance cell migration and proliferation, and exert a pro-angiogenic effect through the Phosphatidylinositol 3-kinase (PI3K)/AKT pathway
